Relations of Homo sapiens NOL8 in Comparative Toxicogenomics Database, through Pathway Commons
Pathway Commons computed the links between genes from records about chemicals. Many just mean that two genes share a chemical or a treatment in the cited papers.

NOL8 has its expression controlled by INS [PMID 28628672].
NOL8 has its state changed by OGA.
NOL8 is affected by 2-methylcholine [PMID 21179406]; 3-isobutyl-1-methyl-7H-xanthine [PMID 28628672]; CGP 52608 [PMID 28238834]; FR900359 [PMID 37730182]; Salinomycin [PMID 19682730]; Selenium [PMID 19244175]; Vitamin E [PMID 19244175]; acrolein [PMID 32699268]; alpha phellandrene [PMID 25075043]; alpha-pinene [PMID 32699268]; bisphenol A [PMID 28628672]; bisphenol F [PMID 28628672]; cadmium dichloride [PMID 26472689]; caffeine [PMID 35688186]; cisplatin [PMID 21858171]; coumarin [PMID 35688186]; cyclosporin A [PMID 20106945, 25562108, 27989131]; dexamethasone [PMID 28628672]; dicrotophos [PMID 28302478]; diethylstilbestrol [PMID 36621641]; doxorubicin [PMID 29803840]; enzyme inhibitor [PMID 23301498]; hexadecanoic acid [PMID 28073184]; hydrogen peroxide [PMID 20044591, 21179406]; indometacin [PMID 28628672].
NOL8 is affected by ozone [PMID 32699268]; paracetamol [PMID 21420995, 33387578]; phenobarbital [PMID 19159669, 23091169]; piroxicam [PMID 21858171]; polychlorobiphenyl [PMID 21334430]; ribonucleotide; valproic acid [PMID 25979313]; volatile organic compound [PMID 32699268].
NOL8 is in a complex with RORA.